EC 1.14.19.2: stearoyl-[acyl-carrier-protein] 9-desaturase

Reaction catalysed:
- octadecanoyl-[ACP] + 2 reduced [2Fe-2S]-[ferredoxin] + O2 + 2 H(+) = (9Z)-octadecenoyl-[ACP] + 2 oxidized [2Fe-2S]-[ferredoxin] + 2 H2O
Other names: acyl-[acyl-carrier-protein] desaturase; stearyl-ACP desaturase; stearyl acyl carrier protein desaturase
Comments:
- The enzyme is found in the lumen of plastids, where de novo biosynthesis of fatty acids occurs, and acts on freshly synthesized saturated fatty acids that are still linked to acyl-carrier protein.
- The enzyme determines the position of the double bond by its distance from the carboxylic acid end of the fatty acid.
- It also acts on palmitoyl-[acyl-carrier-protein].
- Formerly EC 1.14.99.6.
Class: Oxidoreductases (EC 1.-.-.-) > Acting on paired donors, with incorporation or reduction of molecular oxygen. The oxygen incorporated need not be derived from O2 (EC 1.14.-.-) > With oxidation of a pair of donors resulting in the reduction of molecular oxygen to two molecules of water (EC 1.14.19.-)
Rhea reactions: octadecanoyl-[ACP] + 2 reduced [2Fe-2S]-[ferredoxin] + O2 + 2 H(+) = (9Z)-octadecenoyl-[ACP] + 2 oxidized [2Fe-2S]-[ferredoxin] + 2 H2O (RHEA:11776)
Cofactors recorded on its proteins: Fe(2+) (30)
Pathways recorded on its proteins:
- Lipid metabolism; fatty acid metabolism (30)

Swiss-Prot proteins (30 in 18 organisms):
- Arabidopsis thaliana (Mouse-ear cress): S-ACP-DES1 (Q9LF04), S-ACP-DES2 (Q9M881), S-ACP-DES3 (Q9LF05), S-ACP-DES4 (Q9M880), S-ACP-DES5 (Q9M879), S-ACP-DES6 (Q84VY3), FAB2 (O22832)
- Brassica napus (Rape): Q01771, P29108
- Carthamus tinctorius (Safflower): P22243
- Elaeis guineensis var. tenera (Oil palm): O24428
- Glycine max (Soybean) (Glycine hispida): ACPD (Q42807)
- Gossypium hirsutum (Upland cotton) (Gossypium mexicanum): Q42770
- Helianthus annuus (Common sunflower): Q96456
- Linum usitatissimum (Flax) (Linum humile): P32062
- Olea europaea (Common olive): Q43593
- Ophrys arachnitiformis subsp. archipelagi (Orchid) (Ophrys exaltata subsp. archipelagi): SAD2 (E3PZS3)
- Ophrys sphegodes (Early spider orchid) (Arachnites aranifera): SAD1 (E3PZS1), SAD2 (E3PZS2)
- Oryza sativa subsp. indica (Rice): OsI_04666 (B8A7A3), SSI2 (A2WYF4), OsI_15603 (A2XSL4)
- Oryza sativa subsp. japonica (Rice): Os01g0880800 (Q8LJJ9), SSI2 (Q8S059), Os04g0379900 (Q40731)
- Ricinus communis (Castor bean): P22337
- Simmondsia chinensis (Jojoba) (Buxus chinensis): Q01753
- Solanum commersonii (Commerson's wild potato) (Commerson's nightshade): Q41319
- Solanum tuberosum (Potato): P46253
- Spinacia oleracea (Spinach): P28645
